# YrzC regulon

Organism: Bacillus subtilis 168
Source: DBTBS 4.1
Positions: relative to the transcription start

In the course of Dr. Solovieva's work, they found one difference relative to the previously reported yrzC sequence: an additional nucleotide (cytosine) between codons 89 and 90. It changes all codons starting from the position 90 and extends the ORF from 333 to 417 bp.

Repressed targets (15):
- ytlI: SigA promoter, site TTCACAAAATATATAATTCCTATTTGTTTACTAAGCTTTTATTGTTTATAC at -60:-10, Burguiere P, et al. (2005): DP; Even S, et al. (2006): GS FT AR
Operon ytmIJKLMNO-ytnIJ-ribR-ytnLM
  - ytmI: SigA promoter, site AAACAATAAAAGCTTAGTAAACAAATAGGAATTATATATTTT at -5:+37, Solovieva IM, et al. (2005): promoter mutations, riboflavin synthesis, DB OV, dot-blot analysis; Burguiere P, et al. (2005): RG DB
Operon yrrT-mtn-yrhABC
  - yrrT, putative AdoMet-dependent methyltransferase: SigA promoter, site GTTCCATCATTAATCCATAGTATACTTATAGGAATTATTAAATATGGAGT at +1:+50, Even S, et al. (2006): GS AR RG DP; Choi SY, et al. (2006): FT; Leelakriangsak M, et al. (2007): FT
  - mtn
  - yrhA
  - yrhB
  - yrhC, hypothetical protein
Operon yxeKLMNOPQ
  - yxeK, putative monooxygenase: SigA promoter, site ATTCATATTAAACGACTAGGAATATAGGAGTTTATTTTTCGGATT at +1:+45, Even S, et al. (2006): GS AR DP
- cysK, cysteine synthase: SigA promoter, site GATTATATACATAATACCAATACAAATAGTCGGAAATTGAGGTGTCGAGA at -10:+40, Even S, et al. (2006): GS HM AR
Operon ssuBACD-ygaN
  - ssuB, aliphatic sulfonate ABC transporter (ATP-binding protein): SigA promoter, site TATCAAAAATCGTATTTAAAAAAGAGTTGACATATCGGAATAATTTGAATTAACATGTTA at -60:-1, Even S, et al. (2006): GS HM AR
  - ssuA, aliphatic sulfonate ABC transporter (binding lipoprotein)
  - ssuC, aliphatic sulfonate ABC transporter (permease)
  - ssuD, FMNH2-dependent aliphatic sulfonate monooxygenase
  - ygaN, putative sulfur-related oxidoreductase
- yhcL: SigA promoter, site TTGATAAGTTAAAATAATTCGCACTTGACCCATCGGAATTAGTGTAATATAGTAAATGAGA at -60:+1, Auger S (2003): Unpublished: GS HM; Even S, et al. (2006): GS HM AR; ydbM ydbM None Negative 505088..505151 None AAAAATGGCAGGAAATCTATAATACATATTAAATTTATCGGAATTAAAACTGGGGGGCTGCCGG Even S, et al. (2006): GS HM AR

Factor type: Rrf2 family
Consensus sequence: TAAWNCNNANTWNANNNATMGGAATTW
